Mitoguazone
Marthasterias glacialis, Comparative Toxicogenomics Database, MeSH D008935

Effects on cell and tissue processes:
- Mitoguazone results in increased oocyte maturation, in Oocytes (PMID 6094288)
